SGCB (sarcoglycan, beta (43kDa dystrophin-associated glycoprotein))
Signalling relations curated in SPIKE. Organism: Homo sapiens.

Member of: Sarcoglycan complex  (complex)